Pathway figure: FAK-Mediated Signaling Controls Amyloid Beta Overload, Learning and Memory Deficits in a Mouse Model of Alzheimer’s Disease
Paper: FAK-Mediated Signaling Controls Amyloid Beta Overload, Learning and Memory Deficits in a Mouse Model of Alzheimer’s Disease. Bisan Saleh, et al. Int J Mol Sci. 2022 Aug;23(16):9055. PMC9408823, F8
Automatic matches of the figure's words to Homo sapiens gene names (unchecked): CDK5, CDK1, CBL, PXN, AKT1, TP53, FYN, SRC, PDPK1, GSK3B, JAK2, STAT1, STAT3, RPS6, CFL1, INSR, ABO, IRS1, MARK1
Automatic matches of the figure's words to Mus musculus gene names (unchecked): Cdk5, Cdk1, Cbl, Pxn, Akt1, Fyn, Src, Pdpk1, Gsk3b, Jak2, Stat1, Stat3, Rps6, Cfl1, Insr, Abo, Irs1, Mark1

Caption: Schematic representation of the hippocampal molecular pathways controlled by FAK in the 3xTg-AD mouse model. FAK regulates hippocampal signaling pathways leading cytoskeletal remodeling that affects neuronal morphology. FAK blocks astrocyte differentiation via the JAK-STAT pathway and increases Tau hyperphosphorylation through PI3K/AKT and RPS6 signaling cascades. FAK activates cell cycle re-entry which leads to neuronal cell death by controlling CDKs and p38α-MAPK, while downregulating the insulin signaling pathway, thereby increasing insulin resistance and leading to oxidative stress. “P” represents tyrosine phosphorylation of a protein; “Ser” represents serine phosphorylation. Arrows represent increase or decrease in expression or phosphorylation of specific proteins, as indicated by our antibody microarrays.
